MNXR185461: reaction in the MetaNetX namespace

Reaction: a reduced two electron carrier + O2 + 4-hydroxy-4,4'-diapolycopene = 4,4-dihydroxy-4,4'-diapolycopene + Acceptor + H2O
Not balanced or not checked.
Compounds:
- a reduced two electron carrier (MNXM36; metacycM:Donor-H2), H4*, charge 0, SMILES [H][*]([H])([H])[H]
- O2 (MNXM735438; chebi:15379), O2, charge 0, SMILES O=O
- 4-hydroxy-4,4'-diapolycopene (MNXM818647; metacycM:CPD-20452), C30H40O, charge 0, SMILES CC(C)=C/C=C/C(C)=C/C=C/C(C)=C/C=C/C=C(C)/C=C/C=C(C)/C=C/C=C(\C)CO
- 4,4-dihydroxy-4,4'-diapolycopene (MNXM818648; metacycM:CPD-20453), C30H40O2, charge 0, SMILES CC(C)=C/C=C/C(C)=C/C=C/C(C)=C/C=C/C=C(C)/C=C/C=C(C)/C=C/C=C(\C)C(O)O
- Acceptor (MNXM8975; keggC:C00028)
- H2O (WATER; mnx:WATER), H2O, charge 0, SMILES [H]O[H]

The same reaction in each source database:
- MetaCyc RXN-18987: 4-hydroxy-4,4'-diapolycopene + a reduced two electron carrier + dioxygen => 4,4-dihydroxy-4,4'-diapolycopene + an oxidized electron carrier + H2O
- ModelSEED rxn43967: O2 + Donor-H2 + 4-hydroxy-4,4'-diapolycopene = H2O + Acceptor + 4,4-dihydroxy-4,4'-diapolycopene
